Exchange reaction in Komagataella pastoris
Subsystem of Torres2019 - Contextualized P. pastoris GSMM under glucose growth and various oxygenation levels (BioModels MODEL1910040001), a genome-scale metabolic model of Komagataella pastoris. It holds 175 reactions.

Boundary reactions, extracellular space, leaves the system: H2O; CO2; Ethanol; Pyruvate; L-Arabinitol; Biomass; D-Arabitol; L-rhamnose.

Boundary reactions, extracellular space, closed by default: Trehalose; D-Glucose; L-Asparagine; L-Aspartate; FMN; Riboflavin; Thiamine diphosphate; Thiamine; Phosphatidylcholine, yeast-specific; Average fatty acid; 1-Acyl-sn-glycerol-3-phosphocholine, yeast-specific; episterol ester, yeast-specific; episterol; ergosterol ester, yeast-specific; Ergosterol; fecosterol ester, yeast-specific; fecosterol; lanosterol ester, yeast-specific; Lanosterol; zymosterol ester, yeast-specific; zymosterol; Thiamin monophosphate; Chitin (monomer); Chitosan; Acetate; sn-glycero-3-Phosphocholine; 1,3-beta-D-Glucan; phosphatidyl-1D-myo-inositol, yeast-specific; sn-Glycero-3-phospho-1-inositol; Allantoin; Nitrate; Sulfur; octadecenoate; Glycerol; D-Sorbitol; D-Mannitol; D-Lactate; Methanol; Formate; 2-Hydroxybutyrate; 2-methylbutyl acetate; 2-Methylbutanal; 2-methyl-1-butanol; 2-methylpropanal; 2-Phenylethanol; 3-Carboxy-3-hydroxy-4-methylpentanoate; 3-Methylbutanal; (S)-3-Methyl-2-oxopentanoate; 4-Aminobenzoate; 5-Aminolevulinate; 8-Amino-7-oxononanoate; 4-Aminobutanoate; Acetaldehyde; ethylacetate; acyl carrier protein; Adenine; Adenosine; L-Malate; 2-Oxoglutarate; D-Alanine; L-Alanine; Allantoate; S-Adenosyl-L-methionine; D-Arabinose; L-Arabinose; L-Arginine; BDOH; Choline; Citrate; Carnitine; Cytosine; L-Cysteine; Cytidine; Deoxyadenosine; 7,8-Diaminononanoate; Deoxycytidine; Deoxyguanosine; Deoxyinosine; dTTP; Deoxyuridine; Ethanolamine; D-Fructose; Fumarate; D-Galactose; D-Glucosamine 6-phosphate; Glycolaldehyde; L-Glutamine; L-Glutamate; Glyoxylate; Glycine; Guanosine; Oxidized glutathione; Reduced glutathione; Guanine; Hexadecanoate; Hexadecenoate; L-Histidine; Hypoxanthine; Isoamyl acetate; Isoamyl alcohol; isobutyl acetate; Isobutyl alcohol; Indole-3-acetaldehyde; L-Isoleucine; Indole-3-ethanol; Inosine; myo-Inositol; L-Leucine; L-Lactate; L-Lysine; Maltose; D-Mannose; Melibiose; L-Methionine; S-Methyl-L-methionine; Nicotinate; NADP; Sodium; N,N-bisformyl-dityrosine; Nicotinamide D-ribonucleotide; Oxaloacetate; octadecanoate; octadecadienoate; Ornithine; Phenylacetaldehyde; Adenosine 3',5'-bisphosphate; Phenethyl acetate; D-Phenylalanine; L-Phenylalanine; (R)-Pantothenate; L-Proline; Putrescine; L-Sorbitol; L-Serine; Sulfite; Spermidine; Spermine; L-Sorbose; Succinate; Sucrose; Taurine; Thymidine; L-Threonine; Thymine; L-Tryptophan; tetradecanoate; L-Tyrosine; Uracil; Urea; Uridine.

Boundary reactions, extracellular space, closed by default: L-Valine; Xanthine; Xanthosine; D-Xylose; Xylitol; Pectin; D-Galacturonate; fab; rol.

Boundary reactions, extracellular space, enters the system: Ammonium; Phosphate; Oxygen; Sulfate; Fe2+; Biotin.

Boundary reactions, extracellular space, both ways: H+; potassium.